# [protein]-L-lysine N-acetyltransferase
KEGG ortholog K13706
Symbol: ABHD14
EC: 2.3.1.338

Functional classification
KEGG Orthology (KO) > Brite Hierarchies > Protein families: metabolism > Peptidases and inhibitors
Peptidases and inhibitors > Serine peptidases > Family S33

Genes in model organisms
Homo sapiens (human): ABHD14A, ABHD14B
Mus musculus (house mouse): Abhd14a, Abhd14b
Caenorhabditis elegans (nematode): abhd-14
Rattus norvegicus (rat): Abhd14a, Abhd14b
Danio rerio (zebrafish): abhd14b, abhd14a

References
Padmanabhan B et al. The crystal structure of CCG1/TAF(II)250-interacting factor B (CIB). J Biol Chem 279:9615-24 (2004) doi:10.1074/jbc.M312165200
